Antibody-mediated blockade of the PS signaling pathway in the tumor microenvironment
Phosphatidylserine is a global immunosuppressive signal in efferocytosis, infectious disease, and cancer. R B Birge, et al. Cell Death Differ. 2016 Jun;23(6):962-978. PMC4987730, Figure 7

Antibody-mediated blockade of the PS signaling pathway in the tumor microenvironment. As described in the text, PS is highly dysregulated in the tumor microenvironment by the combined action of a oxidative stress and immature tumor vasculature, the secretion of PS-positive tumor exosomes, and the high apoptotic index of proliferating tumors. PS-targeting antibodies are thought to bind externalized PS and interfere with the inhibitory functions of PS in the tumor microenvironment by inhibiting PS binding to PS receptors and by Fcγ-mediated ADCC. The net effect is to activate immunogenic signals in the tumor microenvironment

Text mining of the figure suggests these Homo sapiens genes: TYRO3, TAM, CD300A
